(R)-pantothenate biosynthesis in Escherichia coli (strain 55989 / EAEC)

Class: Cofactor biosynthesis

Sub-pathway: (R)-pantoate from 3-methyl-2-oxobutanoate
Step 1 of 2: 3-methyl-2-oxobutanoate hydroxymethyltransferase, gene panB (EC55989_0128), UniProt B7LGJ6, EC 2.1.2.11
  (6R)-5,10-methylene-5,6,7,8-tetrahydrofolate + 3-methyl-2-oxobutanoate + H2O = 2-dehydropantoate + (6S)-5,6,7,8-tetrahydrofolate [RHEA:11824]
  Cofactors: Mg(2+)
  Location: Cytoplasm
  Function: Catalyzes the reversible reaction in which hydroxymethyl group from 5,10-methylenetetrahydrofolate is transferred onto alpha-ketoisovalerate to form ketopantoate.
  Evidence for the pathway: by sequence model

Sub-pathway: beta-alanine from L-aspartate
Step 1 of 1: Aspartate 1-decarboxylase, gene panD (EC55989_0125), UniProt B7LGJ3, EC 4.1.1.11
  L-aspartate + H(+) = beta-alanine + CO2 [RHEA:19497]
  Cofactors: pyruvate
  Location: Cytoplasm
  Function: Catalyzes the pyruvoyl-dependent decarboxylation of aspartate to produce beta-alanine.
  Evidence for the pathway: by sequence model

Sub-pathway: (R)-pantothenate from (R)-pantoate and beta-alanine
Step 1 of 1: Pantothenate synthetase, gene panC (EC55989_0127), UniProt B7LGJ5, EC 6.3.2.1
  (R)-pantoate + beta-alanine + ATP = (R)-pantothenate + AMP + diphosphate + H(+) [RHEA:10912]
  Location: Cytoplasm
  Function: Catalyzes the condensation of pantoate with beta-alanine in an ATP-dependent reaction via a pantoyl-adenylate intermediate.
  Evidence for the pathway: by sequence model
